Lipoprotein biosynthesis (signal peptide cleavage) in Salmonella dublin (strain CT_02021853)

Class: Protein modification

Member: Lipoprotein signal peptidase, gene lspA (SeD_A0051), UniProt B5FHE1, EC 3.4.23.36
  Release of signal peptides from bacterial membrane prolipoproteins. Hydrolyzes -Xaa-Yaa-Zaa-|-(S,diacylglyceryl)Cys-, in which Xaa is hydrophobic (preferably Leu), and Yaa (Ala or Ser) and Zaa (Gly or Ala) have small, neutral side chains.
  Location: Cell inner membrane; Multi-pass membrane protein
  Function: This protein specifically catalyzes the removal of signal peptides from prolipoproteins.
  Evidence for the pathway: by sequence model
